iSFV_1184: Aromatic Acid Breakdown
Organism: Shigella flexneri 5 str. 8401
3 reactions and 6 genes.

reaction | equation | compartment | EC | gene rule | PMID
OPETDC: OPET decarboxylase | 5-Carboxy-2-oxohept-3-enedioate => 2-Hydroxyhepta-2-4-dienedioate + CO2 | cytosol | - | hpaG [SFV_4384] | -
3HOXPACt2pp: HPA permease | 3 Hydroxyphenylacetic acid [periplasm] + H+ [periplasm] => 3 Hydroxyphenylacetic acid [cytosol] + H+ [cytosol] | several | - | hpaX [SFV_4378] | -
PACt1: Phenylacetic acid transport via outer membrane porin | Phenylacetic acid [extracellular space] <=> Phenylacetic acid [periplasm] | several | - | phoE [SFV_0289] or ompF [SFV_0931] or ompN or ompC [SFV_2290] | -

Genes: hpaG, hpaX, phoE, ompF, ompN, ompC